# TGFB3
Type: protein
Organism: Homo sapiens
Identifier: P10600
Protein name: Transforming growth factor beta-3 proprotein

Targets:
- TGFB3 up-regulates Angiogenesis (phenotype) (indirect). PMID 17326328
- TGFB3 up-regulates the activity of Av/b6 integrin (complex) by binding. PMID 25793576, PMID 21900405
- TGFB3 up-regulates TGFB3 by binding. PMID 16885528
- TGFB3 up-regulates TGFBR2 by binding. PMID 11157754